Caption: Schematic diagram of the proposed mechanism of Mig-BCBM in BBB disruption. Step-by-step mechanism: ① Mig-BCBM, derived from brain metastatic breast cancer cells, enters the brain microvasculature via the bloodstream. ② The Mig-BCBM migrasome membrane, enriched in cholesterol, sphingomyelin, and tetraspanins (e.g., TSPAN4), may form liquid-ordered lipid raft microdomains. These structural features enhance membrane fluidity, facilitating fusion with brain endothelial cells and subsequent cargo release. Mig-BCBM cargo contains ATF6 but lacks PERK and IRE1 pathway components. ATF6, a key ER stress sensor and transcription factor, translocates to the Golgi apparatus upon ER stress. Golgi-resident zinc metalloproteinases S1P/S2P sequentially cleave ATF6 to release the active fragment, ATF6p50. ③ ATF6p50 enters the nucleus, binds to the CHOP promoter, and upregulates CHOP expression. As an ER stress-inducible transcription factor, CHOP may bind to the promoter regions of ZO-1 and VE-cadherin, suppressing transcriptional activity. ④ Downregulation of ZO-1 and VE-cadherin disrupts tight junctions and adherens junctions, leading to BBB leakage. This compromised barrier facilitates the transendothelial migration of brain metastatic breast cancer cells. ER, endoplasmic reticulum; ATF6, activating transcription factor-6; PERK, protein kinase RNA-like endoplasmic reticulum kinase; IRE1, inositol-requiring enzyme 1; S1P/S2P, site-1 protease/site-2 protease; CHOP, C/EBP-homologous protein; ZO-1, zonula occludens 1; BBB, blood-brain barrier
Paper: Cancer cell-derived migrasomes harboring ATF6 promote breast cancer brain metastasis via endoplasmic reticulum stress-mediated disruption of the blood-brain barrier. Song Wang, et al. Cancer Biol Med. 2025 Jun 15;22(6). PMC12240188, F9
Pathway figure: Proposed mechanism of Mig-BCBM in BBB disruption
